MET4 (SGD:S000005047)
GO-CAM causal activity model. Organism: Saccharomyces cerevisiae S288C.

Annotated activities:
- MET4 acts in response to cadmium ion [PMID 15689486]
- MET4 acts in response to arsenic-containing substance [PMID 15689486]
- MET4 acts causally upstream of or within positive regulation of transcription by RNA polymerase II (part of macroautophagy (part of cellular response to sulfur starvation)) [PMID 39138175]
- MET4 acts in sulfur amino acid metabolic process [PMID 1549123]
- MET4 acts in positive regulation of transcription by RNA polymerase II [PMID 9799240]
- MET4 has transcription coactivator activity [PMID 9799240]
Other statements:
- MET4 (located in nucleus) [PMID 9799240]
- MET4 (part of Cbf1-Met4-Met28 complex) [PMID 9171357]